MNXR129923: reaction in the MetaNetX namespace

Reaction: 2-Aminobenzoyl-KLR + SRKQ-N-(2,4-dinitrophenyl)ethylenediamine = 2-Aminobenzoyl-KLRSRKQ-N-(2,4-dinitrophenyl)ethylenediamine + H2O
Not balanced or not checked.
Compounds:
- 2-Aminobenzoyl-KLR (MNXM162274; sabiorkM:25697)
- SRKQ-N-(2,4-dinitrophenyl)ethylenediamine (MNXM169130; sabiorkM:25749)
- 2-Aminobenzoyl-KLRSRKQ-N-(2,4-dinitrophenyl)ethylenediamine (MNXM165780; sabiorkM:25646)
- H2O (WATER; mnx:WATER), H2O, charge 0, SMILES [H]O[H]
EC numbers: 3.4.21

The same reaction in each source database:
- SABIO-RK 10658: H2O + 2-Aminobenzoyl-KLRSRKQ-N-(2,4-dinitrophenyl)ethylenediamine = 2-Aminobenzoyl-KLR + SRKQ-N-(2,4-dinitrophenyl)ethylenediamine
